Text mining of the figure suggests these Homo sapiens genes: C3, C1R, C1S, C2, C4A, C4B, C5, PLG

Caption: Generation of anaphylatoxins C3a and C5 in the tumor microenvironment (TME). The production of C3a and C5a are initiated through cascades from the canonical pathways or non-canonical pathways. The three canonical pathways, classical pathway, lectin pathway, and alternative pathway, through differing activation cascades, result in the production of C3 convertases. C3 convertases cleave C3 into C3a and C3b. C3b combines with C3 convertase to create C5 convertase. C5 convertase cleaves C5 into C5a and C5b. C5b results in initiation of the MAC. The non-canonical pathways consist of C3 and C5 being cleaved by proteases such as thrombin, cathepsins, plasmin, and trypsin. This results in the production of anaphylatoxins C3a and C5a within the TME. The figure was created with BioRender.com
Paper: Targeting C3a and C5a Signaling—A Game Changer for Cancer Therapy?. Hunter Hudgins, et al. Biology (Basel). 2025 Nov;14(11). PMC12649891, F1
Pathway figure: Generation of anaphylatoxins C3a and C5 in the tumor microenvironment (TME)
